Pathway figure: Central metabolic interactions of immune cells and microbes: prospects for defeating infections
Paper: Central metabolic interactions of immune cells and microbes: prospects for defeating infections. Ana Traven, et al. EMBO Rep. 2019 Jul;20(7):e47995. PMC6607010, F1

Caption: When challenged with stimuli such as the bacterial ligand LPS, IFN‐γ, the bacterium M. tuberculosis and the fungus C. albicans, macrophages remodel their metabolism so that glucose import and glycolysis are enhanced, and the TCA cycle is compromised. Increased levels of TCA intermediates citrate and succinate play direct roles in promoting antimicrobial responses. Citrate is a precursor of itaconate, an inhibitor of microbial glyoxylate cycle enzyme isocitrate lyase (ICL) and host succinate dehydrogenase (SDH), while succinate stabilises the transcriptional activator of glucose utilisation genes and antimicrobial cytokines, HIF‐1α. Similarly, microbes adapt their metabolism by transcriptionally upregulating the glyoxylate shunt pathway, glycolysis and gluconeogenesis at distinct stages of infection. Reprogramming of microbial metabolism depends on available nutrients, including host‐derived lactate and itaconate. Mitochondria and nucleus (labelled orange and blue, respectively) are present in fungi, but not in bacteria. In fungi, the glyoxylate cycle reactions are further compartmentalised in the peroxisome (indicated by yellow shading). Metabolites and enzymes up‐ and down‐regulated during macrophage–microbe interaction are shown in red and purple, respectively. HIF‐1α, hypoxia‐inducible factor‐1α; ICL, isocitrate lyase; ICT/CCL, succinyl‐CoA:itaconate CoA transferase/(S)‐citramalyl‐CoA lyase; IDH, isocitrate dehydrogenase; IRG1, immune‐responsive gene 1; MS, malate synthase; SDH, succinate dehydrogenase; TF, transcription factor.
